Citalopram N-oxide (cpd16411) in ModelSEED biochemistry

formula C20H21FN2O2, charge 0, mass 340.0; SMILES C[N+](C)([O-])CCCC1(c2ccc(F)cc2)OCc2cc(C#N)ccc21; InChIKey DIOGFDCEWUUSBQ-UHFFFAOYSA-N

KEGG C16607; BiGG citalo

Formed in:
- NADH + O2 + Citalopram => H2O + NAD + Citalopram N-oxide (rxn34677)
Consumed in:
- Citalopram N-oxide => Citalopram (rxn11871, EC 1.14.14.1)